Caption: ABCB6 is an integral membrane transporter in the heme biosynthetic pathway. This figure depicts the role of ABCB6 in heme and porphyrin biosynthesis, other avenues of poryhyrin uptake have been excluded. We speculate that when ABCB6 function is altered metabolites proceed through a nonenzymatic branch of the pathway resulting in accumulation of uroporyphyrinogen I and coproporphyrinogen I. The first step in the heme biosynthetic pathway, the condensation of of glycine and succinyl CoA by ALA synthase, has been omitted for clarity. Note: A non-energy dependent route for mitochondrial porphyrin uptake has been noted (see reference #), but its properties have not been defined.
Paper: ABCB6, an ABC transporter impacting drug response and disease. Rebba C. Boswell-Casteel, et al. AAPS J. ;20(1):8-8. PMC5821141, F1
Pathway figure: ABCB6 is an integral membrane transporter in the heme biosynthetic pathway
